Regulon: Cg0454 regulon
Species: Corynebacterium efficiens YS-314
Database: RegPrecise 3
Biological process: Multidrug resistance
Regulator family: TetR
Regulator locus tag: CE0397
Regulog: Cg0454 - Corynebacteriaceae
Regulator type: Transcription factor
Regulation mode: repressor
Size: 2 genes in 1 operons
Method: comparative genomics reconstruction; positions are relative to the first gene's start codon

Regulated operons:
Operon cg0454-cg0455
  Sites: CTTCACCCGGTGCAA at -17 (score 4.7); TTGCACTCGGTGCAA at 0 (score 5.7); TTGCACTAGGTTTAC at 17 (score 4.7)
  cg0454 (CE0397): Predicted drug resistance transcriptional regulator, TetR family
  cg0455 (CE0398): Predicted multidrug:H+ antiporter
